C12:0-Medium-chain length Polyhydroxyalkanoate. (cpd16745) in ModelSEED biochemistry

formula C12H22O2R, charge 0, mass 199.0

BiGG C120mclPHA

Consumed in:
- CoA + C12:0-Medium-chain length Polyhydroxyalkanoate. <=> Medium-chain length Polyhydroxyalkanoate growing. + (R)-3-Hydroxydodecanoyl-CoA (rxn12760)
- C10:0-Medium-chain length Polyhydroxyalkanoate. + C12:0-Medium-chain length Polyhydroxyalkanoate. + C6:0-Medium-chain length Polyhydroxyalkanoate + C8:0-Medium-chain length Polyhydroxyalkanoate. <=> Medium-chain length Polyhydroxyalkanoate (Total) (rxn12766)